Relations of Homo sapiens MIR892A in Comparative Toxicogenomics Database, through Pathway Commons

MIR892A is affected by benzo[a]pyrene [PMID 27901495].